Selenocysteinyl-tRNA(Sec) biosynthesis in Rubrobacter xylanophilus (strain DSM 9941 / JCM 11954 / NBRC 16129 / PRD-1)

Class: Aminoacyl-tRNA biosynthesis

Sub-pathway: L-seryl-tRNA(Sec) from L-serine and tRNA(Sec)
Step 1 of 1: Serine--tRNA ligase, gene serS (Rxyl_1086), UniProt Q1AX26, EC 6.1.1.11
  tRNA(Ser) + L-serine + ATP = L-seryl-tRNA(Ser) + AMP + diphosphate + H(+) [RHEA:12292]
  tRNA(Sec) + L-serine + ATP = L-seryl-tRNA(Sec) + AMP + diphosphate + H(+) [RHEA:42580]
  Location: Cytoplasm
  Function: Catalyzes the attachment of serine to tRNA(Ser). Is also able to aminoacylate tRNA(Sec) with serine, to form the misacylated tRNA L-seryl-tRNA(Sec), which will be further converted into selenocysteinyl-tRNA(Sec).
  Evidence for the pathway: by sequence model
